# IFIT5
Organism: Homo sapiens
Identifier: Q13325
Protein name: Interferon-induced protein with tetratricopeptide repeats 5

Regulation collected from pathway and interaction resources:
1. AR (Androgen receptor) regulates transcription of IFIT5 [HTRIdb; PMID 20610535]
2. Binding partners, no direction known: SARAF [HPRD, SPIKE; PMID 16169070, 17145710]

Intercellular roles and location: intracellular